# Tetracenomycin F1
KEGG compound C12367

## Properties
* Formula: C20H14O7
* Exact mass: 366.0740
* Mol weight: 366.32

## Reactions
* Tetracenomycin F2 <=> Tetracenomycin F1 + H2O (R06699, EC 4.2.1.154)
* Tetracenomycin F1 + Oxygen <=> Tetracenomycin D3 + H2O (R06700, EC 1.13.12.21)
* Tetracenomycin F1 <=> Tetracenomycin F1 methylester (R06706)
* Tetracenomycin F1 <=> Decarboxytetracenomycin F1 (R06707)

## Pathways
* Biosynthesis of type II polyketide products (map01057)
* Metabolic pathways (map01100)
* Biosynthesis of secondary metabolites (map01110)

## Modules
* Tetracenomycin C/8-demethyltetracenomycin C biosynthesis, tetracenomycin F2 => tetracenomycin C/8-demethyltetracenomycin C (M00783)

## Classification
* Lipids > PK  Polyketides > PK13 Aromatic polyketides > PK1312 Other aromatic polyketides

## Cross-references
* CAS: 149791-45-7
* PubChem: 582757
* ChEBI: 32205
* J-GLOBAL: J751.185J
